Reaction: L-homoarginine (MNXM56604) + H2O (WATER) = NH4(+) (MNXM729302) + 2-Amino-6-ureidohexanoic acid (MNXM819716)
Mass and charge balanced.
Compounds:
- L-homoarginine (MNXM56604; chebi:143006), C7H17N4O2, charge 1, SMILES NC(=[NH2+])NCCCC[C@H]([NH3+])C(=O)[O-]
- H2O (WATER; mnx:WATER), H2O, charge 0, SMILES [H]O[H]
- NH4(+) (MNXM729302; chebi:28938), H4N, charge 1, SMILES [H][N+]([H])([H])[H]
- 2-Amino-6-ureidohexanoic acid (MNXM819716; sabiorkM:30465), C7H15N3O3, charge 0, SMILES N=C(O)NCCCCC(N)C(=O)O

The same reaction in each source database:
- SABIO-RK: H2O + L-Homoarginine = NH3 + 2-Amino-6-ureidohexanoic acid

Names: arginine deiminase
EC numbers: 3.5.3.6 (arginine deiminase)
Source identifiers: SABIO-RK 14601
MetaNetX MNXR172442
